gentisate degradation II

Organisms with evidence: Streptomyces sp. WA46, Aquipseudomonas alcaligenes, Ralstonia sp. U2, Haloferax sp. D1227, Escherichia coli str. K-12 substr. MG1655
Source: MetaCyc
The source copy stores no step order; order and directions below are inferred from shared metabolites.

Identifier: PWY-7469
Synonyms: gentisate degradation II,2,5-dihydroxybenzoate degradation II; gentisate degradation direct hydrolysis route
Pathway class: Gentisate Degradation
Expected taxonomic range: Bacteria
Key reactions: maleylpyruvate hydrolase

Reactions in order:
1. gentisate + oxygen => 3-maleylpyruvate + H+ (EC 1.13.11.4; GENTISATE-12-DIOXYGENASE-RXN)
   enzyme: gentisate 1,2-dioxygenase [Streptomyces sp. WA46], encoded by sdgD (Q7X284)
   enzyme: gentisate 1,2-dioxygenase [Pseudomonas alcaligenes], encoded by xlnE (Q9S3U6); activated by Fe2+; inhibited by Cu2+
   enzyme: gentisate 1,2-dioxygenase [Ralstonia sp. U2], encoded by nagI (O86041)
   enzyme: gentisate 1,2-dioxygenase [Pseudomonas alcaligenes], encoded by hbzE (Q0QFQ2)
   enzyme: gentisate 1,2-dioxygenase [Haloferax sp. D1227], encoded by AF069949 (Q330M9)
2. 3-maleylpyruvate + H2O => H+ + maleate + pyruvate (EC 3.7.1.23; RXN-10447)
   enzyme: maleylpyruvate hydrolase [Pseudomonas alcaligenes], encoded by hbzF (Q0QFQ3); activated by Mn2+; inhibited by Ni2+
3. H2O + maleate <=> (R)-malate (EC 4.2.1.31; MALEATE-HYDRATASE-RXN)
   enzyme: maleate hydratase, gene not recorded
4. (R)-malate + NAD+ => pyruvate + NADH + CO2 (EC 1.1.1.83; 1.1.1.83-RXN)
   enzyme: D-malate dehydrogenase (decarboxylating) [Escherichia coli], encoded by dmlA (b1800); cofactors: K+, Mg2+; located in cytosol

Genes (7): sdgD, xlnE, nagI, hbzE, AF069949, hbzF, dmlA
